Mechanisms involved in aging-induced Nrf2 dysfunction
Nrf2 dysfunction and impaired cellular resilience to oxidative stressors in the aged vasculature: from increased cellular senescence to the pathogenesis of age-related vascular diseases. Zoltan Ungvari, et al. GeroScience. 2019 Dec;41(6):727-738. PMC6925097, F1

Mechanisms involved in aging-induced Nrf2 dysfunction. The Nrf2 response pathway is an evolutionarily conserved adaptive mechanism that attenuates oxidative stress, limits the cellular and macromolecular damage caused by the increased free radical production, and maintains cellular homeostasis in the vascular wall. Nrf2 regulates the transcription of over 200 cytoprotective genes involved in antioxidant defenses and repair of macromolecular damage through the antioxidant response elements (ARE) present in target gene promoters. Aging is associated with dysregulation of Nrf2, and as a result, in the aged vasculature oxidative stress fails to activate Nrf2-regulated ROS detoxification systems and repair pathways. The scheme depicts potential mechanisms that contribute to the dysregulation of Nrf2 activation during the vascular aging process

Possible Homo sapiens genes, matched automatically to the figure's text: PIK3CA, PIK3CG, PIK3R3, PIK3R4, PIK3CB, PIK3CD, PIK3R5, PIK3R6, MAF, ROS1
